Organism: Homo sapiens

Subunits:
Exosome complex exonuclease RRP44 (DIS3, UniProt Q9Y2L1), EC 3.1.13.-; 3.1.26.-. Putative catalytic component of the RNA exosome complex which has 3'->5' exoribonuclease activity and participates in a multitude of cellular RNA processing and degradation events. In the nucleus, the RNA exosome complex is involved in proper maturation of stable RNA species such as rRNA, snRNA and snoRNA, in the elimination of RNA processing by-products and non-coding 'pervasive' transcripts, such as antisense RNA species and promoter-upstream transcripts (PROMPTs), and of mRNAs with processing defects, thereby limiting or excluding their export to the cytoplasm. The RNA exosome may be involved in Ig class switch recombination (CSR) and/or Ig variable region somatic hypermutation (SHM) by targeting AICDA deamination activity to transcribed dsDNA substrates. In the cytoplasm, the RNA exosome complex is involved in general mRNA turnover and specifically degrades inherently unstable mRNAs containing AU-rich elements (AREs) within their 3' untranslated regions, and in RNA surveillance pathways, preventing translation of aberrant mRNAs. It seems to be involved in degradation of histone mRNA. DIS3 has both 3'-5' exonuclease and endonuclease activities.
Exosome complex component CSL4 (EXOSC1, UniProt Q9Y3B2). Non-catalytic component of the RNA exosome complex which has 3'->5' exoribonuclease activity and participates in a multitude of cellular RNA processing and degradation events. In the nucleus, the RNA exosome complex is involved in proper maturation of stable RNA species such as rRNA, snRNA and snoRNA, in the elimination of RNA processing by-products and non-coding 'pervasive' transcripts, such as antisense RNA species and promoter-upstream transcripts (PROMPTs), and of mRNAs with processing defects, thereby limiting or excluding their export to the cytoplasm. The RNA exosome may be involved in Ig class switch recombination (CSR) and/or Ig variable region somatic hypermutation (SHM) by targeting AICDA deamination activity to transcribed dsDNA substrates. In the cytoplasm, the RNA exosome complex is involved in general mRNA turnover and specifically degrades inherently unstable mRNAs containing AU-rich elements (AREs) within their 3' untranslated regions, and in RNA surveillance pathways, preventing translation of aberrant mRNAs. It seems to be involved in degradation of histone mRNA. The catalytic inactive RNA exosome core complex of 9 subunits (Exo-9) is proposed to play a pivotal role in the binding and presentation of RNA for ribonucleolysis, and to serve as a scaffold for the association with catalytic subunits and accessory proteins or complexes. EXOSC1 as peripheral part of the Exo-9 complex stabilizes the hexameric ring of RNase PH-domain subunits through contacts with EXOSC6 and EXOSC8.
Exosome complex component RRP4 (EXOSC2, UniProt Q13868). Non-catalytic component of the RNA exosome complex which has 3'->5' exoribonuclease activity and participates in a multitude of cellular RNA processing and degradation events. In the nucleus, the RNA exosome complex is involved in proper maturation of stable RNA species such as rRNA, snRNA and snoRNA, in the elimination of RNA processing by-products and non-coding 'pervasive' transcripts, such as antisense RNA species and promoter-upstream transcripts (PROMPTs), and of mRNAs with processing defects, thereby limiting or excluding their export to the cytoplasm. The RNA exosome may be involved in Ig class switch recombination (CSR) and/or Ig variable region somatic hypermutation (SHM) by targeting AICDA deamination activity to transcribed dsDNA substrates. In the cytoplasm, the RNA exosome complex is involved in general mRNA turnover and specifically degrades inherently unstable mRNAs containing AU-rich elements (AREs) within their 3' untranslated regions, and in RNA surveillance pathways, preventing translation of aberrant mRNAs. It seems to be involved in degradation of histone mRNA. The catalytic inactive RNA exosome core complex of 9 subunits (Exo-9) is proposed to play a pivotal role in the binding and presentation of RNA for ribonucleolysis, and to serve as a scaffold for the association with catalytic subunits and accessory proteins or complexes. EXOSC2 as peripheral part of the Exo-9 complex stabilizes the hexameric ring of RNase PH-domain subunits through contacts with EXOSC4 and EXOSC7.
Exosome complex component RRP40 (EXOSC3, UniProt Q9NQT5). Non-catalytic component of the RNA exosome complex which has 3'->5' exoribonuclease activity and participates in a multitude of cellular RNA processing and degradation events. In the nucleus, the RNA exosome complex is involved in proper maturation of stable RNA species such as rRNA, snRNA and snoRNA, in the elimination of RNA processing by-products and non-coding 'pervasive' transcripts, such as antisense RNA species and promoter-upstream transcripts (PROMPTs), and of mRNAs with processing defects, thereby limiting or excluding their export to the cytoplasm. The RNA exosome may be involved in Ig class switch recombination (CSR) and/or Ig variable region somatic hypermutation (SHM) by targeting AICDA deamination activity to transcribed dsDNA substrates. In the cytoplasm, the RNA exosome complex is involved in general mRNA turnover and specifically degrades inherently unstable mRNAs containing AU-rich elements (AREs) within their 3' untranslated regions, and in RNA surveillance pathways, preventing translation of aberrant mRNAs. It seems to be involved in degradation of histone mRNA. The catalytic inactive RNA exosome core complex of 9 subunits (Exo-9) is proposed to play a pivotal role in the binding and presentation of RNA for ribonucleolysis, and to serve as a scaffold for the association with catalytic subunits and accessory proteins or complexes. EXOSC3 as peripheral part of the Exo-9 complex stabilizes the hexameric ring of RNase PH-domain subunits through contacts with EXOSC9 and EXOSC5.
Exosome complex component RRP41 (EXOSC4, UniProt Q9NPD3). Non-catalytic component of the RNA exosome complex which has 3'->5' exoribonuclease activity and participates in a multitude of cellular RNA processing and degradation events. In the nucleus, the RNA exosome complex is involved in proper maturation of stable RNA species such as rRNA, snRNA and snoRNA, in the elimination of RNA processing by-products and non-coding 'pervasive' transcripts, such as antisense RNA species and promoter-upstream transcripts (PROMPTs), and of mRNAs with processing defects, thereby limiting or excluding their export to the cytoplasm. The RNA exosome may be involved in Ig class switch recombination (CSR) and/or Ig variable region somatic hypermutation (SHM) by targeting AICDA deamination activity to transcribed dsDNA substrates. In the cytoplasm, the RNA exosome complex is involved in general mRNA turnover and specifically degrades inherently unstable mRNAs containing AU-rich elements (AREs) within their 3' untranslated regions, and in RNA surveillance pathways, preventing translation of aberrant mRNAs. It seems to be involved in degradation of histone mRNA. The catalytic inactive RNA exosome core complex of 9 subunits (Exo-9) is proposed to play a pivotal role in the binding and presentation of RNA for ribonucleolysis, and to serve as a scaffold for the association with catalytic subunits and accessory proteins or complexes. EXOSC4 binds to ARE-containing RNAs.
Exosome complex component RRP46 (EXOSC5, UniProt Q9NQT4). Non-catalytic component of the RNA exosome complex which has 3'->5' exoribonuclease activity and participates in a multitude of cellular RNA processing and degradation events. In the nucleus, the RNA exosome complex is involved in proper maturation of stable RNA species such as rRNA, snRNA and snoRNA, in the elimination of RNA processing by-products and non-coding 'pervasive' transcripts, such as antisense RNA species and promoter-upstream transcripts (PROMPTs), and of mRNAs with processing defects, thereby limiting or excluding their export to the cytoplasm. The RNA exosome may be involved in Ig class switch recombination (CSR) and/or Ig variable region somatic hypermutation (SHM) by targeting AICDA deamination activity to transcribed dsDNA substrates. In the cytoplasm, the RNA exosome complex is involved in general mRNA turnover and specifically degrades inherently unstable mRNAs containing AU-rich elements (AREs) within their 3' untranslated regions, and in RNA surveillance pathways, preventing translation of aberrant mRNAs. It seems to be involved in degradation of histone mRNA. The catalytic inactive RNA exosome core complex of 9 subunits (Exo-9) is proposed to play a pivotal role in the binding and presentation of RNA for ribonucleolysis, and to serve as a scaffold for the association with catalytic subunits and accessory proteins or complexes.
Exosome complex component MTR3 (EXOSC6, UniProt Q5RKV6). Non-catalytic component of the RNA exosome complex which has 3'->5' exoribonuclease activity and participates in a multitude of cellular RNA processing and degradation events. In the nucleus, the RNA exosome complex is involved in proper maturation of stable RNA species such as rRNA, snRNA and snoRNA, in the elimination of RNA processing by-products and non-coding 'pervasive' transcripts, such as antisense RNA species and promoter-upstream transcripts (PROMPTs), and of mRNAs with processing defects, thereby limiting or excluding their export to the cytoplasm. The RNA exosome may be involved in Ig class switch recombination (CSR) and/or Ig variable region somatic hypermutation (SHM) by targeting AICDA deamination activity to transcribed dsDNA substrates. In the cytoplasm, the RNA exosome complex is involved in general mRNA turnover and specifically degrades inherently unstable mRNAs containing AU-rich elements (AREs) within their 3' untranslated regions, and in RNA surveillance pathways, preventing translation of aberrant mRNAs. It seems to be involved in degradation of histone mRNA. The catalytic inactive RNA exosome core complex of 9 subunits (Exo-9) is proposed to play a pivotal role in the binding and presentation of RNA for ribonucleolysis, and to serve as a scaffold for the association with catalytic subunits and accessory proteins or complexes.
Exosome complex component RRP42 (EXOSC7, UniProt Q15024). Non-catalytic component of the RNA exosome complex which has 3'->5' exoribonuclease activity and participates in a multitude of cellular RNA processing and degradation events. In the nucleus, the RNA exosome complex is involved in proper maturation of stable RNA species such as rRNA, snRNA and snoRNA, in the elimination of RNA processing by-products and non-coding 'pervasive' transcripts, such as antisense RNA species and promoter-upstream transcripts (PROMPTs), and of mRNAs with processing defects, thereby limiting or excluding their export to the cytoplasm. The RNA exosome may be involved in Ig class switch recombination (CSR) and/or Ig variable region somatic hypermutation (SHM) by targeting AICDA deamination activity to transcribed dsDNA substrates. In the cytoplasm, the RNA exosome complex is involved in general mRNA turnover and specifically degrades inherently unstable mRNAs containing AU-rich elements (AREs) within their 3' untranslated regions, and in RNA surveillance pathways, preventing translation of aberrant mRNAs. It seems to be involved in degradation of histone mRNA. The catalytic inactive RNA exosome core complex of 9 subunits (Exo-9) is proposed to play a pivotal role in the binding and presentation of RNA for ribonucleolysis, and to serve as a scaffold for the association with catalytic subunits and accessory proteins or complexes.
Exosome complex component RRP43 (EXOSC8, UniProt Q96B26). Non-catalytic component of the RNA exosome complex which has 3'->5' exoribonuclease activity and participates in a multitude of cellular RNA processing and degradation events. In the nucleus, the RNA exosome complex is involved in proper maturation of stable RNA species such as rRNA, snRNA and snoRNA, in the elimination of RNA processing by-products and non-coding 'pervasive' transcripts, such as antisense RNA species and promoter-upstream transcripts (PROMPTs), and of mRNAs with processing defects, thereby limiting or excluding their export to the cytoplasm. The RNA exosome may be involved in Ig class switch recombination (CSR) and/or Ig variable region somatic hypermutation (SHM) by targeting AICDA deamination activity to transcribed dsDNA substrates. In the cytoplasm, the RNA exosome complex is involved in general mRNA turnover and specifically degrades inherently unstable mRNAs containing AU-rich elements (AREs) within their 3' untranslated regions, and in RNA surveillance pathways, preventing translation of aberrant mRNAs. It seems to be involved in degradation of histone mRNA. The catalytic inactive RNA exosome core complex of 9 subunits (Exo-9) is proposed to play a pivotal role in the binding and presentation of RNA for ribonucleolysis, and to serve as a scaffold for the association with catalytic subunits and accessory proteins or complexes. EXOSC8 binds to ARE-containing RNAs.
Exosome complex component RRP45 (EXOSC9, UniProt Q06265). Non-catalytic component of the RNA exosome complex which has 3'->5' exoribonuclease activity and participates in a multitude of cellular RNA processing and degradation events. In the nucleus, the RNA exosome complex is involved in proper maturation of stable RNA species such as rRNA, snRNA and snoRNA, in the elimination of RNA processing by-products and non-coding 'pervasive' transcripts, such as antisense RNA species and promoter-upstream transcripts (PROMPTs), and of mRNAs with processing defects, thereby limiting or excluding their export to the cytoplasm. The RNA exosome may be involved in Ig class switch recombination (CSR) and/or Ig variable region somatic hypermutation (SHM) by targeting AICDA deamination activity to transcribed dsDNA substrates. In the cytoplasm, the RNA exosome complex is involved in general mRNA turnover and specifically degrades inherently unstable mRNAs containing AU-rich elements (AREs) within their 3' untranslated regions, and in RNA surveillance pathways, preventing translation of aberrant mRNAs. It seems to be involved in degradation of histone mRNA. The catalytic inactive RNA exosome core complex of 9 subunits (Exo-9) is proposed to play a pivotal role in the binding and presentation of RNA for ribonucleolysis, and to serve as a scaffold for the association with catalytic subunits and accessory proteins or complexes. EXOSC9 binds to ARE-containing RNAs.

Enzyme or complex: Exosome 1